Curated chemical-gene interactions, Comparative Toxicogenomics Database
Organism: Rattus norvegicus

The compound results in decreased expression of mRNA:
- Gsc, Msx2, Shh (PMID 21254369)

Compound: Antifungal Agents (MeSH D000935)
